EC 1.14.14.57: taurochenodeoxycholate 6alpha-hydroxylase

Reaction catalysed:
- taurochenodeoxycholate + reduced [NADPH--hemoprotein reductase] + O2 = taurohyocholate + oxidized [NADPH--hemoprotein reductase] + H2O + H(+)
- lithocholate + reduced [NADPH--hemoprotein reductase] + O2 = hyodeoxycholate + oxidized [NADPH--hemoprotein reductase] + H2O + H(+)
Other names: CYP3A4; CYP4A21; taurochenodeoxycholate 6alpha-monooxygenase
Comments:
- Requires cytochrome b5 for maximal activity.
- Acts on taurochenodeoxycholate, taurodeoxycholate and less readily on lithocholate and chenodeoxycholate.
- In adult pig (Sus scrofa), hyocholic acid replaces cholic acid as a primary bile acid.
- Formerly EC 1.14.13.97.
Class: Oxidoreductases (EC 1.-.-.-) > Acting on paired donors, with incorporation or reduction of molecular oxygen. The oxygen incorporated need not be derived from O2 (EC 1.14.-.-) > With reduced flavin or flavoprotein as one donor, and incorporation of one atom of oxygen (EC 1.14.14.-)
Rhea reactions: taurochenodeoxycholate + reduced [NADPH--hemoprotein reductase] + O2 = taurohyocholate + oxidized [NADPH--hemoprotein reductase] + H2O + H(+) (RHEA:17857); lithocholate + reduced [NADPH--hemoprotein reductase] + O2 = hyodeoxycholate + oxidized [NADPH--hemoprotein reductase] + H2O + H(+) (RHEA:23644)
Cofactors recorded on its proteins: heme (1)

Swiss-Prot proteins (1 in 1 organisms):
- Sus scrofa (Pig): CYP4A21 (Q9GJX5)
